5,6-EET (cpd10465) in ModelSEED biochemistry

formula C20H31O3, charge -1, mass 319.0; SMILES CCCCC/C=C\C/C=C\C/C=C\CC1OC1CCCC(=O)[O-]; InChIKey VBQNSZQZRAGRIX-QNEBEIHSSA-M

Synonyms: (+/-)5,6-EET; (8Z,11Z,14Z)-5,6-Epoxyeicosa-8,11,14-trienoic acid; (8Z,11Z,14Z)-5,6-Epoxyicosa-8,11,14-trienoic acid; 4-{3-[(2Z,5Z,8Z)-tetradeca-2,5,8-trien-1-yl]oxiran-2-yl}butanoate; 5,6-EpETrE; 5,6-epoxy-(8Z,11Z,14Z)-eicosatrienoate; 5,6-epoxy-(8Z,11Z,14Z)-icosatrienoate; 5,6-epoxyarachidonate

KEGG C14768; MetaCyc CPD-20540; ChEBI 131992

Formed in:
- NADPH + O2 + H+ + Arachidonate => H2O + NADP + 5,6-EET (rxn04858, EC 1.14.14.1)
- O2 + Arachidonate + Reduced flavin <=> H2O + H+ + 5,6-EET + Flavin (rxn47258)
- O2 + Arachidonate + reduced [NADPH--hemoprotein reductase] <=> H2O + H+ + 5,6-EET + oxidized [NADPH--hemoprotein reductase] (rxn52861)
Consumed in:
- H2O + 5,6-EET <=> 5,6-DHET (rxn04914, EC 3.3.2.10)
- ATP + CoA + 5,6-EET <=> PPi + AMP + 5,6-epoxy-(8Z,11Z,14Z)-eicosatrienoyl-CoA (rxn53254)